Nucleotide interconversion in an organism that the file does not name
Subsystem of Published model iCR744, a genome-scale metabolic model of an organism that the file does not name. It holds 2 reactions and 1 gene.
The model file names no subsystems; reactions are grouped by the subsystem or pathway that their identifiers have in BiGG, VMH, KEGG or MetaCyc, so a group may be only a fragment of its pathway.

reaction | equation | compartment | EC | gene rule | PMID
URIDK1: uridylate kinase (UMP) | atp + ump -> adp + udp | cytoplasm | - | Rfer_1991 | -
URIDK2: uridylate kinase (dUMP) | atp + dump -> adp + dudp | cytoplasm | - | Rfer_1991 | -